L-threonine biosynthesis in Salmonella typhi

Class: Amino-acid biosynthesis

Sub-pathway: L-threonine from L-aspartate
Step 2 of 5: Aspartate-semialdehyde dehydrogenase, gene asd (STY4271), UniProt P0A1F9, EC 1.2.1.11
  L-aspartate 4-semialdehyde + phosphate + NADP(+) = 4-phospho-L-aspartate + NADPH + H(+) [RHEA:24284]
  Evidence for the pathway: by sequence model
Step 4 of 5: Homoserine kinase, gene thrB (STY0003), UniProt P65227, EC 2.7.1.39
  L-homoserine + ATP = O-phospho-L-homoserine + ADP + H(+) [RHEA:13985]
  Location: Cytoplasm
  Function: Catalyzes the ATP-dependent phosphorylation of L-homoserine to L-homoserine phosphate.
  Evidence for the pathway: by sequence model
